Sox21 (MGI:MGI:2654070)
GO-CAM causal activity model. Organism: Mus musculus.

Annotated activities:
- Sox21 has DNA binding [direct assay: PMID 12446692]
- Sox21 has DNA-binding transcription factor activity [direct assay: PMID 12446692]
- Sox21 acts causally upstream of or within hair follicle development (results in development of hair cuticle) [mutant phenotype: PMID 19470461]
- Sox21 acts causally upstream of or within regulation of DNA-templated transcription [direct assay: PMID 12446692]
- Sox21 acts causally upstream of or within hair cycle [mutant phenotype: PMID 19470461]
- Sox21 acts causally upstream of or within negative regulation of neuron differentiation [sequence orthology: GO_REF:0000008]
- Sox21 acts causally upstream of or within skin development (results in development of skin) [mutant phenotype: PMID 19470461]
Other statements:
- Sox21 (located in nucleus) [curator inference: PMID 12446692]